MNXR133479: aldose reductase

Reaction: NADH + aldehydo-L-idose = Idositol + NAD(+)
Not balanced or not checked.
EC numbers: 1.1.1.21 (aldose reductase)

The same reaction in each source database:
- SABIO-RK 7792: NADH + H+ + L-Idose = NAD+ + Idositol
